One subsystem of iS_1188, a genome-scale metabolic model of Shigella flexneri 2a str. 2457T: 10 reactions and 13 genes.

1. Alanine racemase, EC 5.1.1.1
   L-Alanine ⇌ D-Alanine  (cytosol)
   Genes: dadX [S1267] or alr [S3578]

2. D-Amino acid dehydrogenase, EC 1.4.99.1
   D-Alanine + FAD + H2O → FADH2 + Ammonium + Pyruvate  (cytosol)
   Genes: dadA [S1266]

3. L-alanine transaminase, EC 2.6.1.2
   2-Oxoglutarate + L-Alanine ⇌ L-Glutamate + Pyruvate  (cytosol)
   Genes: S2501 or S2583

4. Aspartate transaminase, EC 2.6.1.1
   2-Oxoglutarate + L-Aspartate ⇌ L-Glutamate + Oxaloacetate  (cytosol)
   Genes: aspC [S0989]

5. L-asparaginase, EC 3.5.1.38, 3.5.5.4, 3.5.1.1
   L-Asparagine + H2O → L-Aspartate + Ammonium  (periplasm)
   Genes: ansB [S3157]

6. Valine-pyruvate aminotransferase, EC 2.6.1.66
   3-Methyl-2-oxobutanoate + L-Alanine → Pyruvate + L-Valine  (cytosol)
   Genes: avtA [S4153]

7. L-asparaginase, EC 3.5.1.38, 3.5.5.4, 3.5.1.1
   L-Asparagine + H2O → L-Aspartate + Ammonium  (cytosol)
   Genes: ansA [S1571] or ybiK [S0821]

8. Asparagine synthase (glutamine-hydrolysing), EC 6.3.5.4
   L-Aspartate + ATP + L-Glutamine + H2O → AMP + L-Asparagine + L-Glutamate + H+ + Diphosphate  (cytosol)
   Genes: asnB [S0630]

9. Asparagine synthetase, EC 6.3.1.1, 6.3.5.4
   L-Aspartate + ATP + Ammonium → AMP + L-Asparagine + H+ + Diphosphate  (cytosol)
   Genes: asnA [S3944]

10. L-aspartase, EC 4.3.1.1
   L-Aspartate → Fumarate + Ammonium  (cytosol)
   Genes: aspA [S4560]

Subsystem: Alanine and Aspartate Metabolism